KIFC1 (kinesin family member C1)
Signalling relations curated in SPIKE. Organism: Homo sapiens.

- Interacts with: KIFBP (IP) [PMID 16713569]